Reaction: CDP-1,2-diacyl-sn-glycerol(16:0/16:0) (MNXM1092654) + dipalmitoyl phosphatidylglycerol (MNXM734041) = CMP (MNXM1103302) + Cardiolipin (tetrahexadecanoyl, n-C16:0) (MNXM736425)
Not balanced or not checked.
Compounds:
- CDP-1,2-diacyl-sn-glycerol(16:0/16:0) (MNXM1092654; biggM:cdp12dgr160)
- dipalmitoyl phosphatidylglycerol (MNXM734041; chebi:60724), C38H75O10P, charge 0, SMILES CCCCCCCCCCCCCCCC(=O)OCC(COP(=O)(O)OCC(O)CO)OC(=O)CCCCCCCCCCCCCCC
- CMP (MNXM1103302; chebi:60377), C9H12N3O8P, charge -2, SMILES NC1=NC(=O)N([C@@H]2O[C@H](COP(=O)([O-])[O-])[C@@H](O)[C@H]2O)C=C1
- Cardiolipin (tetrahexadecanoyl, n-C16:0) (MNXM736425; biggM:clpn160), C73H140O17P2, charge -2, SMILES CCCCCCCCCCCCCCCC(=O)OCC(COP(=O)([O-])OCC(O)COP(=O)([O-])OCC(COC(=O)CCCCCCCCCCCCCCC)OC(=O)CCCCCCCCCCCCCCC)OC(=O)CCCCCCCCCCCCCCC

The same reaction in each source database:
- BiGG: CMP C9H12N3O8P + H+ + Cardiolipin (tetrahexadecanoyl, n-C16:0) = CDP-1,2-diacyl-sn-glycerol(16:0/16:0) + Phosphatidylglycerol (dihexadecanoyl, n-C16:0)

Names: Cardiolipin synthase

Source identifiers: BiGG CLS_m
MetaNetX MNXR155304
